Pathway figure: Recent Progress in Understanding the Action of Natural Compounds at Novel Therapeutic Drug Targets for the Treatment of Liver Cancer
Paper: Recent Progress in Understanding the Action of Natural Compounds at Novel Therapeutic Drug Targets for the Treatment of Liver Cancer. Yannan Zheng, et al. Front Oncol. 2021;11:795548. PMC8825370, F1
Automatic matches of the figure's words to Homo sapiens gene names (unchecked): TLR4, BCL2, EGF, MTOR

Caption: Examples of molecular targets in tumor cells for liver cancer drug development. LHRH, luteinizing hormone releasing hormone; EGF, epidermal growth factor; TLR4, Toll-like receptor 4; MAPK, mitogen-activated protein kinase. The figure shows the following two major pathways implicated in HCC: the Raf/MEK/Erk pathway, which is the prototypical MAPK cascade (), and the PI3K/Akt/mTOR pathway ().
